Equation: tRNA(Glu) + L-glutamate + ATP = L-glutamyl-tRNA(Glu) + AMP + diphosphate
Participants:
- tRNA(Glu): GENERIC:9663; reactive part AMP 3'-end residue (CHEBI:78442)
- L-glutamate [L-glutamate(1−)]: CHEBI:29985; formula C5H8NO4, charge -1; SMILES [NH3+][C@@H](CCC(=O)[O-])C(=O)[O-]
- ATP [ATP(4−)]: CHEBI:30616; formula C10H12N5O13P3, charge -4; SMILES Nc1ncnc2c1ncn2[C@@H]1O[C@H](COP(=O)([O-])OP(=O)([O-])OP(=O)([O-])[O-])[C@@H](O)[C@H]1O
- L-glutamyl-tRNA(Glu): GENERIC:9680; reactive part 3'-(L-glutamate)adenylyl group (CHEBI:78520)
- AMP [adenosine 5'-monophosphate(2−)]: CHEBI:456215; formula C10H12N5O7P, charge -2; SMILES Nc1ncnc2c1ncn2[C@@H]1O[C@H](COP(=O)([O-])[O-])[C@@H](O)[C@H]1O
- diphosphate [diphosphate(3−)]: CHEBI:33019; formula HO7P2, charge -3; SMILES O=P([O-])([O-])OP(=O)([O-])O
Reaction SMILES (left to right): *P(=O)([O-])OC[C@H]1O[C@@H](N2C=NC3=C(N)N=CN=C32)[C@H](O)[C@@H]1O.[NH3+][C@@H](CCC(=O)[O-])C(=O)[O-].NC1=NC=NC2=C1N=CN2[C@@H]1O[C@H](COP(=O)([O-])OP(=O)([O-])OP(=O)([O-])[O-])[C@@H](O)[C@H]1O>>*P(=O)([O-])OC[C@H]1O[C@@H](N2C=NC3=C2N=CN=C3N)[C@H](O)[C@@H]1OC(=O)[C@@H]([NH3+])CCC(=O)[O-].NC1=NC=NC2=C1N=CN2[C@@H]1O[C@H](COP(=O)([O-])[O-])[C@@H](O)[C@H]1O.O=P([O-])([O-])OP(=O)([O-])O
Status: approved, chemically balanced.
Specific form of: tRNA(Glx) + L-glutamate + ATP = L-glutamyl-tRNA(Glx) + AMP + diphosphate (RHEA:18397)

- Polynucleobacter necessarius subsp. necessarius (strain STIR1): gltX (B1XUR6; by sequence model)
- Porphyromonas gingivalis (strain ATCC 33277 / DSM 20709 / CIP 103683 / JCM 12257 / NCTC 11834 / 2561): gltX (B2RI67; by sequence model)
- Porphyromonas gingivalis (strain ATCC BAA-308 / W83): gltX (Q7MUF7; by sequence model)
- Prochlorococcus marinus (strain AS9601): gltX (A2BPV5; by sequence model)
- Prochlorococcus marinus (strain MIT 9211): gltX (A9BE95; by sequence model)
- Prochlorococcus marinus (strain MIT 9215): gltX (A8G3I8; by sequence model)
- Prochlorococcus marinus (strain MIT 9301): gltX (A3PBJ6; by sequence model)
- Prochlorococcus marinus (strain MIT 9303): gltX (A2C7H0; by sequence model)
- Prochlorococcus marinus (strain MIT 9312): gltX (Q31C61; by sequence model)
- Prochlorococcus marinus (strain MIT 9313): gltX (Q7TUT7; by sequence model)
- Prochlorococcus marinus (strain MIT 9515): gltX (A2BVD5; by sequence model)
- Prochlorococcus marinus (strain NATL1A): gltX (A2C0T1; by sequence model)
- Prochlorococcus marinus (strain NATL2A): gltX (Q46GU9; by sequence model)
- Prochlorococcus marinus (strain SARG / CCMP1375 / SS120): gltX (Q7VDB2; by sequence model)
- Prochlorococcus marinus subsp. pastoris (strain CCMP1986 / NIES-2087 / MED4): gltX (Q7V2K3; by sequence model)
- Prosthecochloris aestuarii (strain DSM 271 / SK 413): gltX (B4S404; by sequence model)
- Proteus mirabilis (strain HI4320): gltX (B4EZQ7; by sequence model)
- Protochlamydia amoebophila (strain UWE25): gltX (Q6MEN1; by sequence model)
- Pseudoalteromonas atlantica (strain T6c / ATCC BAA-1087): gltX (Q15RR1; by sequence model)
- Pseudoalteromonas translucida (strain TAC 125): gltX (Q3IHK6; by sequence model)
- Pseudomonas aeruginosa (strain ATCC 15692 / DSM 22644 / CIP 104116 / JCM 14847 / LMG 12228 / 1C / PRS 101 / PAO1): gltX (Q9XCL6; by sequence model)
- Pseudomonas aeruginosa (strain UCBPP-PA14): gltX (Q02PU7; by sequence model)
- Pseudomonas entomophila (strain DSM 28517 / CCUG 61470 / CECT 7985 / L48): gltX (Q1ICW8; by sequence model)
- Pseudomonas fluorescens (strain ATCC BAA-477 / NRRL B-23932 / Pf-5): gltX (Q4KF16; by sequence model)
- Pseudomonas fluorescens (strain Pf0-1): gltX (Q3KF35; by sequence model)
- Pseudomonas paraeruginosa (strain DSM 24068 / PA7) (Pseudomonas aeruginosa (strain PA7)): gltX (A6V2T9; by sequence model)
- Pseudomonas putida (strain ATCC 47054 / DSM 6125 / CFBP 8728 / NCIMB 11950 / KT2440): gltX (Q88LF6; by sequence model)
- Pseudomonas putida (strain ATCC 700007 / DSM 6899 / JCM 31910 / BCRC 17059 / LMG 24140 / F1): gltX (A5W6Z7; by sequence model)
- Pseudomonas putida (strain GB-1): gltX (B0KF73; by sequence model)
- Pseudomonas putida (strain W619): gltX (B1J522; by sequence model)
- Pseudomonas savastanoi pv. phaseolicola (strain 1448A / Race 6) (Pseudomonas syringae pv. phaseolicola (strain 1448A / Race 6)): gltX (Q48KA5; by sequence model)
- Pseudomonas syringae pv. syringae (strain B728a): gltX (Q4ZV02; by sequence model)
- Pseudomonas syringae pv. tomato (strain ATCC BAA-871 / DC3000): gltX (Q884C8; by sequence model)
- Pseudothermotoga lettingae (strain ATCC BAA-301 / DSM 14385 / NBRC 107922 / TMO) (Thermotoga lettingae): gltX1 (A8F597; by sequence model); gltX2 (A8F791; by sequence model)
- Psychrobacter arcticus (strain DSM 17307 / VKM B-2377 / 273-4): gltX (Q4FQ04; by sequence model)
- Psychrobacter cryohalolentis (strain ATCC BAA-1226 / DSM 17306 / VKM B-2378 / K5): gltX (Q1Q845; by sequence model)
- Psychrobacter sp. (strain PRwf-1): gltX (A5WBQ0; by sequence model)
- Psychromonas ingrahamii (strain DSM 17664 / CCUG 51855 / 37): gltX (A1SVA7; by sequence model)
- Pyrobaculum aerophilum (strain ATCC 51768 / DSM 7523 / JCM 9630 / CIP 104966 / NBRC 100827 / IM2): gltX (Q8ZU33; by sequence model)
- Pyrobaculum arsenaticum (strain DSM 13514 / JCM 11321 / PZ6): gltX (A4WKI4; by sequence model)
- Pyrobaculum calidifontis (strain DSM 21063 / JCM 11548 / VA1): gltX (A3MV95; by sequence model)
- Pyrobaculum islandicum (strain DSM 4184 / JCM 9189 / GEO3): gltX (A1RRG7; by sequence model)
- Pyrobaculum neutrophilum (strain DSM 2338 / JCM 9278 / NBRC 100436 / V24Sta) (Thermoproteus neutrophilus): gltX (B1YAX4; by sequence model)
- Pyrococcus abyssi (strain GE5 / Orsay): gltX (Q9V1E3; by sequence model)
- Pyrococcus furiosus (strain ATCC 43587 / DSM 3638 / JCM 8422 / Vc1): gltX (Q8U064; by sequence model)
- Pyrococcus horikoshii (strain ATCC 700860 / DSM 12428 / JCM 9974 / NBRC 100139 / OT-3): gltX (O59314; by sequence model)
- Ralstonia nicotianae (strain ATCC BAA-1114 / GMI1000) (Ralstonia solanacearum): gltX (Q8Y065; by sequence model)
- Ralstonia pickettii (strain 12J): gltX (B2U9R2; by sequence model)
- Renibacterium salmoninarum (strain ATCC 33209 / DSM 20767 / JCM 11484 / NBRC 15589 / NCIMB 2235): gltX (A9WP26; by sequence model)
- Rhizobium etli (strain ATCC 51251 / DSM 11541 / JCM 21823 / NBRC 15573 / CFN 42): gltX (Q2K425; by sequence model)
- Rhizobium etli (strain CIAT 652): gltX (B3Q0S3; by sequence model)
- Rhizobium johnstonii (strain DSM 114642 / LMG 32736 / 3841) (Rhizobium leguminosarum bv. viciae): gltX (Q1MBL0; by sequence model)
- Rhizobium leguminosarum bv. trifolii (strain WSM2304): gltX (B5ZQW4; by sequence model)
- Rhizobium meliloti (strain 1021) (Ensifer meliloti) (Sinorhizobium meliloti): gltX (P15189; by sequence model)
- Rhizorhabdus wittichii (strain DSM 6014 / CCUG 31198 / JCM 15750 / NBRC 105917 / EY 4224 / RW1) (Sphingomonas wittichii): gltX1 (A5V932; by sequence model); gltX2 (A5VB94; by sequence model)
- Rhodococcus jostii (strain RHA1): gltX (Q0S2G8; by sequence model)
- Rhodopirellula baltica (strain DSM 10527 / NCIMB 13988 / SH1): gltX (Q7UNF9; by sequence model)
- Rhodopseudomonas palustris (strain ATCC BAA-98 / CGA009): gltX (Q6N5R5; by sequence model)
- Rhodopseudomonas palustris (strain BisA53): gltX (Q07NH8; by sequence model)
- Rhodopseudomonas palustris (strain BisB18): gltX (Q215D4; by sequence model)
- Rhodopseudomonas palustris (strain BisB5): gltX (Q136B9; by sequence model)
- Rhodopseudomonas palustris (strain HaA2): gltX (Q2IW96; by sequence model)
- Rhodopseudomonas palustris (strain TIE-1): gltX (B3Q6P5; by sequence model)
- Rhodospirillum centenum (strain ATCC 51521 / SW): gltX1 (B6ISG3; by sequence model); gltX2 (B6IST4; by sequence model)
- Rhodospirillum rubrum (strain ATCC 11170 / ATH 1.1.1 / DSM 467 / LMG 4362 / NCIMB 8255 / S1): gltX2 (Q2RTZ4; by sequence model); gltX1 (Q2RWK3; by sequence model)
- Rickettsia akari (strain Hartford): gltX1 (A8GN11; by sequence model); gltX2 (A8GPB2; by sequence model)
- Rickettsia bellii (strain OSU 85-389): gltX1 (A8GWP2; by sequence model); gltX2 (A8GX08; by sequence model)
- Rickettsia bellii (strain RML369-C): gltX1 (Q1RIM2; by sequence model); gltX2 (Q1RJC6; by sequence model)
- Rickettsia canadensis (strain McKiel): gltX1 (A8EY39; by sequence model); gltX2 (A8EZB8; by sequence model)
- Rickettsia conorii (strain ATCC VR-613 / Malish 7): gltX2 (Q92H06; by sequence model); gltX1 (Q92IH2; by sequence model)
- Rickettsia felis (strain ATCC VR-1525 / URRWXCal2) (Rickettsia azadi): gltX1 (Q4UM43; by sequence model); gltX2 (Q4UME8; by sequence model)
- Rickettsia massiliae (strain Mtu5): gltX1 (A8F197; by sequence model); gltX2 (A8F2B0; by sequence model)
- Rickettsia prowazekii (strain Madrid E): gltX2 (Q9ZCT8; by sequence model); gltX1 (Q9ZDK3; by sequence model)
- Rickettsia rickettsii (strain Iowa): gltX2 (B0BUL7; by sequence model); gltX1 (B0BX35; by sequence model)
- Rickettsia rickettsii (strain Sheila Smith): gltX1 (A8GRM9; by sequence model); gltX2 (A8GT27; by sequence model)
- Rickettsia typhi (strain ATCC VR-144 / Wilmington): gltX2 (Q68WB4; by sequence model); gltX1 (Q68X46; by sequence model)
- Roseiflexus castenholzii (strain DSM 13941 / HLO8): gltX (A7NLL2; by sequence model)
- Roseiflexus sp. (strain RS-1): gltX (A5UTY2; by sequence model)
- Roseobacter denitrificans (strain ATCC 33942 / OCh 114) (Erythrobacter sp. (strain OCh 114)) (Roseobacter denitrificans): gltX2 (Q163X3; by sequence model); gltX1 (Q16AX5; by sequence model)
- Rubrobacter xylanophilus (strain DSM 9941 / JCM 11954 / NBRC 16129 / PRD-1): gltX2 (Q1AS60; by sequence model); gltX1 (Q1AU10; by sequence model)
- Ruegeria pomeroyi (strain ATCC 700808 / DSM 15171 / DSS-3) (Silicibacter pomeroyi): gltX2 (Q5LRH2; by sequence model); gltX1 (Q5LWB2; by sequence model)
- Ruegeria sp. (strain TM1040) (Silicibacter sp.): gltX2 (Q1GEA9; by sequence model); gltX1 (Q1GHK0; by sequence model)
- Ruthia magnifica subsp. Calyptogena magnifica: gltX (A1AWC3; by sequence model)
- Saccharolobus solfataricus (strain ATCC 35092 / DSM 1617 / JCM 11322 / P2) (Sulfolobus solfataricus): gltX (P95968; by sequence model)
- Saccharophagus degradans (strain 2-40 / ATCC 43961 / DSM 17024): gltX (Q21KM1; by sequence model)
- Saccharopolyspora erythraea (strain ATCC 11635 / DSM 40517 / JCM 4748 / NBRC 13426 / NCIMB 8594 / NRRL 2338): gltX (A4FMP6; by sequence model)
- Salinibacter ruber (strain DSM 13855 / M31): gltX (Q2S1L8; by sequence model)
- Salinispora arenicola (strain CNS-205): gltX (A8LZ53; by sequence model)
- Salinispora tropica (strain ATCC BAA-916 / DSM 44818 / JCM 13857 / NBRC 105044 / CNB-440): gltX (A4XA62; by sequence model)
- Salmonella agona (strain SL483): gltX (B5F0E6; by sequence model)
- Salmonella arizonae (strain ATCC BAA-731 / CDC346-86 / RSK2980): gltX (A9MIG3; by sequence model)
- Salmonella choleraesuis (strain SC-B67): gltX (Q57LU0; by sequence model)
- Salmonella dublin (strain CT_02021853): gltX (B5FQB0; by sequence model)
- Salmonella enteritidis PT4 (strain P125109): gltX (B5R3U6; by sequence model)
- Salmonella gallinarum (strain 287/91 / NCTC 13346): gltX (B5RCP1; by sequence model)
- Salmonella heidelberg (strain SL476): gltX (B4TCE7; by sequence model)
- Salmonella newport (strain SL254): gltX (B4SZT6; by sequence model)
- Salmonella paratyphi A (strain AKU_12601): gltX (B5BB76; by sequence model)
- Salmonella paratyphi A (strain ATCC 9150 / SARB42): gltX (Q5PNE5; by sequence model)
- Salmonella paratyphi B (strain ATCC BAA-1250 / SPB7): gltX (A9N372; by sequence model)
- Salmonella schwarzengrund (strain CVM19633): gltX (B4TQE9; by sequence model)
- Salmonella typhi: gltX (P0A2K4; by sequence model)
- Salmonella typhimurium (strain LT2 / SGSC1412 / ATCC 700720): gltX (P0A2K3; by sequence model)
- Schizosaccharomyces pombe (strain 972 / ATCC 24843) (Fission yeast): gus1 (O13775); mse1 (Q9HDX9)
- Serratia proteamaculans (strain 568): gltX (A8GHC5; by sequence model)
- Shewanella amazonensis (strain ATCC BAA-1098 / SB2B): gltX (A1S7Q6; by sequence model)
- Shewanella baltica (strain OS155 / ATCC BAA-1091): gltX (A3D6C6; by sequence model)
- Shewanella baltica (strain OS185): gltX (A6WQ67; by sequence model)
- Shewanella baltica (strain OS195): gltX (A9KUU5; by sequence model)
- Shewanella denitrificans (strain OS217 / ATCC BAA-1090 / DSM 15013): gltX (Q12L63; by sequence model)
- Shewanella frigidimarina (strain NCIMB 400): gltX (Q07ZL0; by sequence model)
- Shewanella halifaxensis (strain HAW-EB4): gltX (B0TNB9; by sequence model)
- Shewanella loihica (strain ATCC BAA-1088 / PV-4): gltX (A3QCW8; by sequence model)
- Shewanella pealeana (strain ATCC 700345 / ANG-SQ1): gltX (A8H2J4; by sequence model)
- Shewanella putrefaciens (strain CN-32 / ATCC BAA-453): gltX (A4Y8D7; by sequence model)
- Shewanella sediminis (strain HAW-EB3): gltX (A8FXE0; by sequence model)
- Shewanella sp. (strain ANA-3): gltX (A0KV33; by sequence model)
- Shewanella sp. (strain MR-4): gltX (Q0HKH4; by sequence model)
- Shewanella sp. (strain MR-7): gltX (Q0HWS6; by sequence model)
- Shewanella sp. (strain W3-18-1): gltX (A1RI52; by sequence model)
- Shewanella woodyi (strain ATCC 51908 / MS32): gltX (B1KML5; by sequence model)
- Shigella boydii serotype 18 (strain CDC 3083-94 / BS512): gltX (B2TX02; by sequence model)
- Shigella boydii serotype 4 (strain Sb227): gltX (Q31Y73; by sequence model)
- Shigella dysenteriae serotype 1 (strain Sd197): gltX (Q32DE6; by sequence model)
- Shigella flexneri: gltX (Q83K84; by sequence model)
- Shigella flexneri serotype 5b (strain 8401): gltX (Q0T2A3; by sequence model)
- Shigella sonnei (strain Ss046): gltX (Q3YZD6; by sequence model)
- Shouchella clausii (strain KSM-K16) (Alkalihalobacillus clausii): gltX (Q5WLT5; by sequence model)
- Sinorhizobium medicae (strain WSM419) (Ensifer medicae): gltX (A6UD99; by sequence model)
- Sodalis glossinidius (strain morsitans): gltX (Q2NSC4; by sequence model)
- Solibacter usitatus (strain Ellin6076): gltX (Q01WJ8; by sequence model)
- Sorangium cellulosum (strain So ce56) (Polyangium cellulosum (strain So ce56)): gltX (A9GVA4; by sequence model)
- Sphingopyxis alaskensis (strain DSM 13593 / LMG 18877 / RB2256) (Sphingomonas alaskensis): gltX2 (Q1GNX2; by sequence model); gltX1 (Q1GUX4; by sequence model)
- Staphylococcus aureus (strain COL): gltX (Q5HIE7; by sequence model)
- Staphylococcus aureus (strain JH1): gltX (A6TZ04; by sequence model)
- Staphylococcus aureus (strain JH9): gltX (A5IQ81; by sequence model)
- Staphylococcus aureus (strain MRSA252): gltX (Q6GJE1; by sequence model)
- Staphylococcus aureus (strain MSSA476): gltX (Q6GBW0; by sequence model)
- Staphylococcus aureus (strain MW2): gltX (P67022; by sequence model)
- Staphylococcus aureus (strain Mu3 / ATCC 700698): gltX (A7WYU4; by sequence model)
- Staphylococcus aureus (strain Mu50 / ATCC 700699): gltX (P67021; by sequence model)
- Staphylococcus aureus (strain N315): gltX (P99170; by sequence model)
- Staphylococcus aureus (strain NCTC 8325 / PS 47): gltX (Q2G241; by sequence model)
- Staphylococcus aureus (strain Newman): gltX (A6QEI0; by sequence model)
- Staphylococcus aureus (strain USA300 / TCH1516): gltX (A8YZM5; by sequence model)
- Staphylococcus aureus (strain USA300): gltX (Q2FJB2; by sequence model)
- Staphylococcus aureus (strain bovine RF122 / ET3-1): gltX (Q2YSD3; by sequence model)
- Staphylococcus epidermidis (strain ATCC 12228 / FDA PCI 1200): gltX (Q8CTU3; by sequence model)
- Staphylococcus epidermidis (strain ATCC 35984 / DSM 28319 / BCRC 17069 / CCUG 31568 / BM 3577 / RP62A): gltX (Q5HRM5; by sequence model)
- Staphylococcus haemolyticus (strain JCSC1435): gltX (Q4L3I7; by sequence model)
- Staphylococcus saprophyticus subsp. saprophyticus (strain ATCC 15305 / DSM 20229 / NCIMB 8711 / NCTC 7292 / S-41): gltX (Q49V37; by sequence model)
- Staphylococcus xylosus: gltX (P77984)
- Staphylothermus marinus (strain ATCC 43588 / DSM 3639 / JCM 9404 / F1): gltX (A3DMR5; by sequence model)
- Stenotrophomonas maltophilia (strain K279a): gltX (B2FHI7; by sequence model)
- Stenotrophomonas maltophilia (strain R551-3): gltX (B4SPM7; by sequence model)
- Streptococcus agalactiae serotype III (strain NEM316): gltX (Q8E7P2; by sequence model)
- Streptococcus agalactiae serotype Ia (strain ATCC 27591 / A909 / CDC SS700): gltX (Q3K3R5; by sequence model)
- Streptococcus agalactiae serotype V (strain ATCC BAA-611 / 2603 V/R): gltX (Q8E284; by sequence model)
- Streptococcus equi subsp. zooepidemicus (strain MGCS10565): gltX (B4U0R8; by sequence model)
- Streptococcus gordonii (strain Challis / ATCC 35105 / BCRC 15272 / CH1 / DL1 / V288): gltX (A8AUN5; by sequence model)
- Streptococcus mutans serotype c (strain ATCC 700610 / UA159): gltX (Q8DVX9; by sequence model)
- Streptococcus pneumoniae (strain ATCC BAA-255 / R6): gltX (Q8CWN5; by sequence model)
- Streptococcus pneumoniae (strain CGSP14): gltX (B2IMY9; by sequence model)
- Streptococcus pneumoniae (strain Hungary19A-6): gltX (B1I9D7; by sequence model)
- Streptococcus pneumoniae serotype 19F (strain G54): gltX (B5E378; by sequence model)
- Streptococcus pneumoniae serotype 2 (strain D39 / NCTC 7466): gltX (Q04IA3; by sequence model)
- Streptococcus pneumoniae serotype 4 (strain ATCC BAA-334 / TIGR4): gltX (Q97NG1; by sequence model)
- Streptococcus pyogenes serotype M1: gltX (P67023; by sequence model)
- Streptococcus pyogenes serotype M12 (strain MGAS9429): gltX (Q1JNK7; by sequence model)
- Streptococcus pyogenes serotype M18 (strain MGAS8232): gltX (P67024; by sequence model)
- Streptococcus pyogenes serotype M2 (strain MGAS10270): gltX (Q1JIQ6; by sequence model)
- Streptococcus pyogenes serotype M28 (strain MGAS6180): gltX (Q48VE5; by sequence model)
- Streptococcus pyogenes serotype M3 (strain ATCC BAA-595 / MGAS315): gltX (P0DG34; by sequence model)
- Streptococcus pyogenes serotype M3 (strain SSI-1): gltX (P0DG35; by sequence model)
- Streptococcus pyogenes serotype M4 (strain MGAS10750): gltX (Q1J8L3; by sequence model)
- Streptococcus pyogenes serotype M49 (strain NZ131): gltX (B5XJN3; by sequence model)
- Streptococcus pyogenes serotype M5 (strain Manfredo): gltX (A2RCF4; by sequence model)
- Streptococcus pyogenes serotype M6 (strain ATCC BAA-946 / MGAS10394): gltX (Q5XDZ4; by sequence model)
- Streptococcus sanguinis (strain SK36): gltX (A3CQQ6; by sequence model)
- Streptococcus suis (strain 05ZYH33): gltX (A4VY04; by sequence model)
- Streptococcus suis (strain 98HAH33): gltX (A4W496; by sequence model)
- Streptococcus thermophilus (strain ATCC BAA-250 / LMG 18311): gltX (Q5M2K1; by sequence model)
- Streptococcus thermophilus (strain ATCC BAA-491 / LMD-9): gltX (Q03IP7; by sequence model)
- Streptococcus thermophilus (strain CNRZ 1066): gltX (Q5LXZ7; by sequence model)
- Streptomyces avermitilis (strain ATCC 31267 / DSM 46492 / JCM 5070 / NBRC 14893 / NCIMB 12804 / NRRL 8165 / MA-4680): gltX (Q82JR3; by sequence model)
- Streptomyces coelicolor (strain ATCC BAA-471 / A3(2) / M145): gltX (O86528; by sequence model)
- Streptomyces griseus subsp. griseus (strain JCM 4626 / CBS 651.72 / NBRC 13350 / KCC S-0626 / ISP 5235): gltX (B1VZ06; by sequence model)
- Stutzerimonas stutzeri (strain A1501) (Pseudomonas stutzeri): gltX (A4VNT7; by sequence model)
- Sulfolobus acidocaldarius (strain ATCC 33909 / DSM 639 / JCM 8929 / NBRC 15157 / NCIMB 11770): gltX (Q4J8P2; by sequence model)
- Sulfurihydrogenibium sp. (strain YO3AOP1): gltX (B2V5J1; by sequence model)
- Sulfurimonas denitrificans (strain ATCC 33889 / DSM 1251) (Thiomicrospira denitrificans (strain ATCC 33889 / DSM 1251)): gltX2 (Q30RP4; by sequence model); gltX1 (Q30UA5; by sequence model)
- Sulfurisphaera tokodaii (strain DSM 16993 / JCM 10545 / NBRC 100140 / 7) (Sulfolobus tokodaii): gltX (Q971D0; by sequence model)
- Sulfurovum sp. (strain NBC37-1): gltX1 (A6Q6F9; by sequence model); gltX2 (A6Q9D4; by sequence model)
- Symbiobacterium thermophilum (strain DSM 24528 / JCM 14929 / IAM 14863 / T): gltX (Q67TJ2; by sequence model)
- Synechococcus elongatus (strain ATCC 33912 / PCC 7942 / FACHB-805) (Anacystis nidulans R2): gltX (Q8L1E5; by sequence model)
- Synechococcus sp. (strain ATCC 27144 / PCC 6301 / SAUG 1402/1) (Anacystis nidulans): gltX (Q5N1B8; by sequence model)
- Synechococcus sp. (strain CC9311): gltX (Q0I858; by sequence model)
- Synechococcus sp. (strain CC9605): gltX (Q3ALW7; by sequence model)
- Synechococcus sp. (strain CC9902): gltX (Q3AWM6; by sequence model)
- Synechococcus sp. (strain JA-2-3B'a(2-13)) (Cyanobacteria bacterium Yellowstone B-Prime): gltX (Q2JKY3; by sequence model)
- Synechococcus sp. (strain JA-3-3Ab) (Cyanobacteria bacterium Yellowstone A-Prime): gltX (Q2JRD6; by sequence model)
- Synechococcus sp. (strain RCC307): gltX (A5GUL0; by sequence model)
- Synechococcus sp. (strain WH7803): gltX (A5GMU7; by sequence model)
- Synechocystis sp. (strain ATCC 27184 / PCC 6803 / Kazusa): gltX (Q55778; by sequence model)
- Syntrophobacter fumaroxidans (strain DSM 10017 / MPOB): gltX (A0LI05; by sequence model)
- Syntrophomonas wolfei subsp. wolfei (strain DSM 2245B / Goettingen): gltX2 (Q0AUF7; by sequence model); gltX1 (Q0AYF8; by sequence model)
- Syntrophotalea carbinolica (strain DSM 2380 / NBRC 103641 / GraBd1) (Pelobacter carbinolicus): gltX (Q3A413; by sequence model)
- Syntrophus aciditrophicus (strain SB): gltX1 (Q2LQN4; by sequence model); gltX2 (Q2LUT2; by sequence model)
- Thermoanaerobacter pseudethanolicus (strain ATCC 33223 / 39E) (Clostridium thermohydrosulfuricum): gltX2 (B0KAA6; by sequence model); gltX1 (B0KCH7; by sequence model)
- Thermoanaerobacter sp. (strain X514): gltX2 (B0K403; by sequence model); gltX1 (B0K5F4; by sequence model)
- Thermobifida fusca (strain YX): gltX (Q47SA6; by sequence model)
- Thermococcus kodakarensis (strain ATCC BAA-918 / JCM 12380 / KOD1) (Pyrococcus kodakaraensis (strain KOD1)): gltX (Q5JH16; by sequence model)
- Thermococcus onnurineus (strain NA1): gltX (B6YSY7; by sequence model)
- Thermodesulfovibrio yellowstonii (strain ATCC 51303 / DSM 11347 / YP87): gltX (B5YIG1; by sequence model)
- Thermofilum pendens (strain DSM 2475 / Hrk 5): gltX (A1RYD7; by sequence model)
- Thermoplasma acidophilum (strain ATCC 25905 / DSM 1728 / JCM 9062 / NBRC 15155 / AMRC-C165): gltX (Q9HJM5; by sequence model)
- Thermoplasma volcanium (strain ATCC 51530 / DSM 4299 / JCM 9571 / NBRC 15438 / GSS1): gltX (Q979Q0; by sequence model)
- Thermosipho melanesiensis (strain DSM 12029 / CIP 104789 / BI429): gltX1 (A6LJ42; by sequence model); gltX2 (A6LM79; by sequence model)
- Thermosynechococcus vestitus (strain NIES-2133 / IAM M-273 / BP-1): gltX (Q8DLI5)
- Thermotoga maritima (strain ATCC 43589 / DSM 3109 / JCM 10099 / NBRC 100826 / MSB8): gltX1 (Q9X172; by sequence model); gltX2 (Q9X2I8; by sequence model)
- Thermotoga petrophila (strain ATCC BAA-488 / DSM 13995 / JCM 10881 / RKU-1): gltX1 (A5IL67; by sequence model); gltX2 (A5IMM2; by sequence model)
- Thermotoga sp. (strain RQ2): gltX1 (B1LAE7; by sequence model); gltX2 (B1LBX4; by sequence model)
- Thermus thermophilus (strain ATCC 27634 / DSM 579 / HB8): gltX (P27000; by sequence model)
- Thermus thermophilus (strain ATCC BAA-163 / DSM 7039 / HB27): gltX (Q72LI9; by sequence model)
- Thiobacillus denitrificans (strain ATCC 25259 / T1): gltX (Q3SI46; by sequence model)
- Treponema denticola (strain ATCC 35405 / DSM 14222 / CIP 103919 / JCM 8153 / KCTC 15104): gltX (Q73R87; by sequence model)
- Treponema pallidum (strain DSM 117211 / Nichols): gltX (O83679; by sequence model)
- Treponema pallidum subsp. pallidum (strain SS14): gltX (B2S3R2; by sequence model)
- Trichlorobacter lovleyi (strain ATCC BAA-1151 / DSM 17278 / SZ) (Geobacter lovleyi): gltX (B3E399; by sequence model)
- Trichodesmium erythraeum (strain IMS101): gltX (Q119Z5)
- Trichormus variabilis (strain ATCC 29413 / PCC 7937) (Anabaena variabilis): gltX (Q3M3H8; by sequence model)
- Tropheryma whipplei (strain TW08/27) (Whipple's bacillus): gltX (Q83HJ1; by sequence model)
- Tropheryma whipplei (strain Twist) (Whipple's bacillus): gltX (Q83GP4; by sequence model)
- Ureaplasma parvum serovar 3 (strain ATCC 27815 / 27 / NCTC 11736): gltX (B1AJP0; by sequence model)
- Ureaplasma parvum serovar 3 (strain ATCC 700970): gltX (Q9PPP0; by sequence model)
- Ureaplasma urealyticum serovar 10 (strain ATCC 33699 / Western): gltX (B5ZCB4; by sequence model)
- Vairimorpha ceranae (strain BRL01) (Microsporidian parasite) (Nosema ceranae): NCER_102160 (C4VBI7)
- Verminephrobacter eiseniae (strain EF01-2): gltX (A1WN86; by sequence model)
- Vesicomyosocius okutanii subsp. Calyptogena okutanii (strain HA): gltX (A5CWX9; by sequence model)
- Vibrio campbellii (strain ATCC BAA-1116): gltX (A7MY61; by sequence model)
- Vibrio cholerae serotype O1 (strain ATCC 39315 / El Tor Inaba N16961): gltX (P0C6Q1; by sequence model)
- Vibrio cholerae serotype O1 (strain ATCC 39541 / Classical Ogawa 395 / O395): gltX (A5F649; by sequence model)
- Vibrio parahaemolyticus serotype O3:K6 (strain RIMD 2210633): gltX (Q87RL6; by sequence model)
- Vibrio vulnificus (strain CMCP6): gltX (Q8DFH5; by sequence model)
- Vibrio vulnificus (strain YJ016): gltX (Q7MMW8; by sequence model)
- Wigglesworthia glossinidia brevipalpis: gltX (Q8D375; by sequence model)
- Wolbachia pipientis subsp. Culex pipiens (strain wPip): gltX2 (B3CLF5; by sequence model); gltX1 (B3CNK5; by sequence model)
- Wolbachia pipientis wMel: gltX2 (Q73H00; by sequence model); gltX1 (Q73HV5; by sequence model)
- Wolbachia sp. subsp. Brugia malayi (strain TRS): gltX2 (Q5GSI3; by sequence model); gltX1 (Q5GSJ1; by sequence model)
- Wolinella succinogenes (strain ATCC 29543 / DSM 1740 / CCUG 13145 / JCM 31913 / LMG 7466 / NCTC 11488 / FDC 602W) (Vibrio succinogenes): gltX1 (Q7M7L9; by sequence model); gltX2 (Q7MAG3; by sequence model)
- Xanthobacter versatilis: gltX1 (A7INJ6; by sequence model); gltX2 (A7IPJ5; by sequence model)
- Xanthomonas campestris pv. campestris (strain 8004): gltX (Q4UWS6; by sequence model)
- Xanthomonas campestris pv. campestris (strain ATCC 33913 / DSM 3586 / NCPPB 528 / LMG 568 / P 25): gltX (Q8P7C5; by sequence model)
- Xanthomonas campestris pv. campestris (strain B100): gltX (B0RQU0; by sequence model)
- Xanthomonas citri pv. citri (strain 306): gltX (Q8PIP8; by sequence model)
- Xanthomonas euvesicatoria pv. vesicatoria (strain 85-10) (Xanthomonas campestris pv. vesicatoria): gltX (Q3BR75; by sequence model)
- Xanthomonas oryzae pv. oryzae (strain KACC10331 / KXO85): gltX (Q5H2R3; by sequence model)
- Xanthomonas oryzae pv. oryzae (strain MAFF 311018): gltX (Q2P5M8; by sequence model)
- Xanthomonas oryzae pv. oryzae (strain PXO99A): gltX (B2SSC6; by sequence model)
- Xenopus tropicalis (Western clawed frog) (Silurana tropicalis): ears2 (Q66JG3; physiological direction left-to-right; by similarity)
- Xylella fastidiosa (strain 9a5c): gltX (Q9PF56; by sequence model)
- Xylella fastidiosa (strain M12): gltX (B0U4X9; by sequence model)
- Xylella fastidiosa (strain M23): gltX (B2I994; by sequence model)
- Xylella fastidiosa (strain Temecula1 / ATCC 700964): gltX (Q87AH7; by sequence model)
- Yersinia enterocolitica serotype O:8 / biotype 1B (strain NCTC 13174 / 8081): gltX (A1JLB3; by sequence model)
- Yersinia pestis: gltX (Q8ZCK0; by sequence model)
- Yersinia pestis (strain Pestoides F): gltX (A4TMF9; by sequence model)
- Yersinia pestis bv. Antiqua (strain Angola): gltX (A9QZG6; by sequence model)
- Yersinia pestis bv. Antiqua (strain Antiqua): gltX (Q1C5Y4; by sequence model)
- Yersinia pestis bv. Antiqua (strain Nepal516): gltX (Q1CJV2; by sequence model)
- Yersinia pseudotuberculosis serotype I (strain IP32953): gltX (Q668N0; by sequence model)
- Yersinia pseudotuberculosis serotype IB (strain PB1/+): gltX (B2K913; by sequence model)
- Yersinia pseudotuberculosis serotype O:1b (strain IP 31758): gltX (A7FGC6; by sequence model)
- Yersinia pseudotuberculosis serotype O:3 (strain YPIII): gltX (B1JFZ4; by sequence model)
- Zymomonas mobilis subsp. mobilis (strain ATCC 31821 / ZM4 / CP4): gltX2 (Q5NL22; by sequence model); gltX1 (Q5NP36; by sequence model)

Literature: PMID:14253448, PMID:11069915, PMID:8218204, PMID:10966471

Enzyme classification: EC 6.1.1.17, glutamate--tRNA ligase
Gene Ontology function: GO:0004818 glutamate-tRNA ligase activity
Cross-references: EcoCyc GLURS-RXN; MetaCyc GLURS-RXN; KEGG R05578
Rhea entry RHEA:23540. (part 3 of 3)
